RPS27A (SGD:S000001639)
Organism: Saccharomyces cerevisiae S288C
Type: Gene Ontology causal activity model

Annotated activities:
- RPS27A acts in ribosomal small subunit assembly [mutant phenotype: PMID 9271380]
- RPS27A acts in maturation of SSU-rRNA from tricistronic rRNA transcript (SSU-rRNA, 5.8S rRNA, LSU-rRNA) [genetic interaction: PMID 16246728]
- RPS27A has structural constituent of ribosome [direct assay: PMID 3533916]
- RPS27A has zinc ion binding [automatically integrated combinatorial: PMID 30358795]
Other statements:
- RPS27A (located in cytoplasm) [high throughput direct assay: PMID 11914276]
- RPS27A (part of cytosolic small ribosomal subunit) [direct assay: PMID 3533916]